Possible signal pathway activated by cathelicidin (LL-37) to inhibit cell proliferation in gastric cancer cells
Cathelicidin a potential therapeutic peptide for gastrointestinal inflammation and cancer. Jimmy Yip Chuen Chow, et al. World J Gastroenterol. 2013 May 14;19(18):2731-2735. PMC3653146, Figure 1

The possible signal pathway activated by cathelicidin (LL-37) to inhibit cell proliferation in gastric cancer cells. BMPR: Bone morphogenetic protein.

Text mining of the figure suggests these Homo sapiens genes: CCNE2, SMAD5, SMAD1, CDK2
